Pathway figure: Model of MB neurogenesis regulated by the ecdysone-induced miRNA let-7
Paper: Steroid-induced microRNA let-7 acts as a spatio-temporal code for neuronal cell fate in the developing Drosophila brain. Mariya M Kucherenko, et al. EMBO J. 2012 Dec 12;31(24):4511-4523. PMC3545287, F7
Text mining of the figure suggests these Drosophila melanogaster genes: On, cue, Off, ab

Caption: Model of MB neurogenesis regulated by the ecdysone-induced miRNA let-7. Temporal cues such as systemic steroid signalling via the differentially expressed let-7 miRNA regulate a spatially distributed target Abrupt to adjust cell adhesion. During prepupal stages, a cell fate intrinsic determinant Ab is present in the nuclei of early-born α′/β′ neurons. At the pupal stage, the chronologically regulated pulse of ecdysteroids induces let-7 expression. let-7 targets the transcription factor Ab and modulates levels of the cell adhesion molecule Fas II. Since cell adhesion is a critical characteristic of neuronal identity, regulation of cell adhesion levels allows for MB neuron differentiation. Therefore, cell adhesiveness regulated by the ecdysone-let-7 pathway is important for an establishment of neuronal temporal identity.
